Relations of Homo sapiens PRKCA in HumanCyc, through Pathway Commons
The pairs below are inferred automatically from reactions and complexes. Any citations are for those, not for the pair itself.

PRKCA catalyses a step that follows the step catalysed by OGA [PMID 11788610, 12234184].
PRKCA is affected by 1,2-diacyl-sn-glycerol [PMID 12234184].